Candidate Homo sapiens genes, from OCR of the figure and alias matching: PHGDH, SHMT1, SHMT2
Candidate Mus musculus genes, from OCR of the figure and alias matching: Phgdh, Shmt1, Shmt2

Caption: General metabolism of serine, glycine, glutamate, and glutamine. Overview of the possible metabolic pathways relevant to anabolism, redox and nitrogen homeostasis, and energy production. Metabolites specific to the brain, relevant to this review, are also included in red. For clarity, only two enzymes are reported: phosphoglycerate dehydrogenase (PHGDH), responsible for the serine synthesis pathway (SSP), a branch of glycolysis and serine hydroxymethyltransferase (SHMT), responsible for the reversible conversion of serine and tetrahydrofolate (THF) into glycine and 5,10-methylene-THF; SHMT isoforms are present in mitochondria (SHMT2) and cytosol (SHMT1), respectively. These enzymes fuel one carbon metabolism (1C in the figure), which is closely connected to the folate and methionine cycles. Glutamine also contributes to the production of purines, pyrimidines and amino sugars, as well as of nicotinamide adenine dinucleotide phosphate (NADPH, not shown) [,], which, in turn, is used to maintain glutathione in its reduced state, thus keeping oxidative stress under control. As a carbon source, glutamine plays a fundamental role in mitochondrial metabolism, supplying the TCA cycle with anaplerotic carbons, accounting for ATP and macromolecules synthesis. The indications “Protein” refer to protein biosynthesis. Serine-derived metabolites include sphingosine and phosphoserine; glycine-derived metabolites include bile acids, heme and creatine; glutamate-derived metabolites include amino acids and polyglutamylate folates (only most relevant metabolites are listed, not necessarily populated in the same cell).
Paper: The Emerging Role of Amino Acids of the Brain Microenvironment in the Process of Metastasis Formation. Francesca Cutruzzolà, et al. Cancers (Basel). 2021 Jun;13(12):2891. PMC8227515, F1
Pathway figure: Emerging Role of Amino Acids of the Brain Microenvironment in the Process of Metastasis Formation
